MNXR153306: CDP-diacylglycerol synthetase (n-C16:0)

Reaction: CTP (MNXM1103718) + 1,2-dihexadecanoyl-sn-glycerol 3-phosphate (MNXM731669) = diphosphate (MNXM11) + CDP-1,2-dihexadecanoylglycerol (MNXM734067)
Not balanced or not checked.
Compounds:
- CTP (MNXM1103718; chebi:37563), C9H12N3O14P3, charge -4, SMILES NC1=NC(=O)N([C@@H]2O[C@H](COP(=O)([O-])OP(=O)([O-])OP(=O)([O-])[O-])[C@@H](O)[C@H]2O)C=C1
- 1,2-dihexadecanoyl-sn-glycerol 3-phosphate (MNXM731669; seedM:cpd15524)
- diphosphate (MNXM11; chebi:33019), HO7P2, charge -3, SMILES [H]OP(=O)([O-])OP(=O)([O-])[O-]
- CDP-1,2-dihexadecanoylglycerol (MNXM734067; seedM:cpd15419)
EC numbers: 2.7.7.41 (phosphatidate cytidylyltransferase)

The same reaction in each source database:
- ModelSEED rxn08309 (CDP-diacylglycerol synthetase (n-C16:0); DASYN160): CTP + 1,2-dihexadecanoyl-sn-glycerol 3-phosphate = PPi + H+ + CDP-1,2-dihexadecanoylglycerol
